Type: chemical
Organism: Homo sapiens

Targets:
- [this chemical] up-regulates the activity of ADRB1 by chemical activation. PMID 20655218
- [this chemical] up-regulates the activity of ADRB2 by chemical activation. PMID 20655218

Regulator: arformoterol
Identifier: CHEBI:408174